# 3alpha-hydroxysteroid:NADP+ 3-oxidoreductase
KEGG reaction R10423

Equation:
3alpha-Hydroxysteroid + NADP+ <=> 3-Oxosteroid + NADPH + H+

Compounds:
  NADPH (C00005, C21H30N7O17P3)
  NADP+ (C00006, C21H29N7O17P3)
  H+ (C00080, H)
  3-Oxosteroid (C01876, C19H30O)
  3alpha-Hydroxysteroid (C03072, C19H32O)

Substrate-product pairs:
  NADPH / NADP+ (RC00001)
  3-Oxosteroid / 3alpha-Hydroxysteroid (RC00144)

Enzymes:
  3alpha-hydroxysteroid 3-dehydrogenase (Re-specific) (EC 1.1.1.213)
  3alpha-hydroxysteroid 3-dehydrogenase (EC 1.1.1.357)
  3alpha-hydroxysteroid 3-dehydrogenase (Si-specific) (EC 1.1.1.50)

Comment:
  general reaction
  Si-specific with respect to NADP+ (ec 1.1.1.50)
  Re-specific with respect to NADP+ (ec 1.1.1.213)
  stereo-specificity is not known (ec 1.1.1.357)
  NAD+ (see R10422)

Cross-references:
  RHEA: 34786
